Equation: mugineate + 2-oxoglutarate + O2 = 3-epihydroxymugineate + succinate + CO2 + H(+)
Participants:
- mugineate [mugineate(1−)]: CHEBI:77826; formula C12H19N2O8, charge -1; SMILES O=C([O-])[C@@H]([NH2+]CC[C@H](O)C(=O)[O-])[C@@H](O)C[NH+]1CC[C@H]1C(=O)[O-]
- 2-oxoglutarate [2-oxoglutarate(2−)]: CHEBI:16810; formula C5H4O5, charge -2; SMILES O=C([O-])CCC(=O)C(=O)[O-]
- O2 [dioxygen]: CHEBI:15379; formula O2, charge 0; SMILES O=O
- 3-epihydroxymugineate [3-epi-3-hydroxymugineate(2−)]: CHEBI:58488; formula C12H18N2O9, charge -2; SMILES O=C([O-])[C@@H]([NH2+]CC[C@H](O)C(=O)[O-])[C@@H](O)CN1C[C@H](O)[C@H]1C(=O)[O-]
- succinate [succinate(2−)]: CHEBI:30031; formula C4H4O4, charge -2; SMILES O=C([O-])CCC(=O)[O-]
- CO2 [carbon dioxide]: CHEBI:16526; formula CO2, charge 0; SMILES O=C=O
- H(+) [hydron]: CHEBI:15378; formula H, charge 1; SMILES [H+]
Reaction SMILES (left to right): O=C([O-])[C@@H]([NH2+]CC[C@H](O)C(=O)[O-])[C@@H](O)C[NH+]1CC[C@H]1C(=O)[O-].O=C([O-])CCC(=O)C(=O)[O-].O=O>>O=C([O-])[C@@H]([NH2+]CC[C@H](O)C(=O)[O-])[C@@H](O)CN1C[C@H](O)[C@H]1C(=O)[O-].O=C([O-])CCC(=O)[O-].O=C=O.[H+]
Status: approved, chemically balanced.

Enzymes curated in Swiss-Prot (1 proteins, 1 organisms):
- Hordeum vulgare (Barley): IDS2 (Q40061)

Literature: PMID:11117263

Enzyme classification: EC 1.14.11.25, mugineic-acid 3-dioxygenase
Gene Ontology function: GO:0033761 mugineic-acid 3-dioxygenase activity
Cross-references: MetaCyc RXN-7982; KEGG R07186
Rhea entry RHEA:14509.
